MNXR202418: reaction in the MetaNetX namespace

Reaction: 2 reduced [adrenodoxin] (MNXM1091352) + 21-hydroxyprogesterone (MNXM730534) + O2 (MNXM735438) = 2 oxidized [adrenodoxin] (MNXM1091353) + 19-hydroxy-11-deoxycorticosterone (MNXM1379408) + H2O (WATER)
Not balanced or not checked.
Compounds:
- reduced [adrenodoxin] (MNXM1091352; rheaG:9998)
- 21-hydroxyprogesterone (MNXM730534; chebi:16973), C21H30O3, charge 0, SMILES C[C@]12CC[C@H]3[C@@H](CCC4=CC(=O)CC[C@@]43C)[C@@H]1CC[C@@H]2C(=O)CO
- O2 (MNXM735438; chebi:15379), O2, charge 0, SMILES O=O
- oxidized [adrenodoxin] (MNXM1091353; rheaG:9999)
- 19-hydroxy-11-deoxycorticosterone (MNXM1379408; chebi:195167), C21H30O4, charge 0, SMILES C[C@]12CC[C@H]3[C@@H](CCC4=CC(=O)CC[C@@]43CO)[C@@H]1CC[C@@H]2C(=O)CO
- H2O (WATER; mnx:WATER), H2O, charge 0, SMILES [H]O[H]

The same reaction in each source database:
- Rhea 76155: 21-hydroxyprogesterone + 2 reduced [adrenodoxin] + O2 + 2 H(+) = 19-hydroxy-11-deoxycorticosterone + 2 oxidized [adrenodoxin] + H2O
